RHEA:77327: L-ornithine + pyruvate = 5-amino-2-oxopentanoate + L-alanine

Left side:
- L-ornithine [L-ornithinium(1+)]: CHEBI:46911; formula C5H13N2O2, charge 1; SMILES [NH3+]CCC[C@H]([NH3+])C(=O)[O-]
- pyruvate: CHEBI:15361; formula C3H3O3, charge -1; SMILES CC(=O)C(=O)[O-]
Right side:
- 5-amino-2-oxopentanoate [5-amino-2-oxopentanoic acid zwitterion]: CHEBI:58802; formula C5H9NO3, charge 0; SMILES [NH3+]CCCC(=O)C(=O)[O-]
- L-alanine [L-alanine zwitterion]: CHEBI:57972; formula C3H7NO2, charge 0; SMILES C[C@H]([NH3+])C(=O)[O-]
Reaction SMILES (left to right): [NH3+]CCC[C@H]([NH3+])C(=O)[O-].CC(=O)C(=O)[O-]>>[NH3+]CCCC(=O)C(=O)[O-].C[C@H]([NH3+])C(=O)[O-]
Status: approved, chemically balanced.
Gene Ontology function: GO:0047635 L-alanine:oxo-acid transaminase activity
Specific form of: a 2-oxocarboxylate + L-alanine = an L-alpha-amino acid + pyruvate (RHEA:19953)

Enzymes curated in Swiss-Prot (5 proteins, 5 organisms):
- Rattus norvegicus (Rat): Agxt2, Alanine--glyoxylate aminotransferase 2, mitochondrial (Q64565; experimental; PMID:2123486)
- Bos taurus (Bovine): AGXT2, Alanine--glyoxylate aminotransferase 2, mitochondrial (Q17QF0; by similarity)
- Homo sapiens (Human): AGXT2, Alanine--glyoxylate aminotransferase 2, mitochondrial (Q9BYV1; by similarity)
- Mus musculus (Mouse): Agxt2, Alanine--glyoxylate aminotransferase 2, mitochondrial (Q3UEG6; by similarity)
- Pongo abelii (Sumatran orangutan) (Pongo pygmaeus abelii): AGXT2, Alanine--glyoxylate aminotransferase 2, mitochondrial (Q5RFA3; by similarity)

Literature: PMID:2123486
